Pathway figure: Intracellular trafficking proteins involved in CMT neuropathy
Paper: Charcot–Marie–Tooth disease and intracellular traffic. Cecilia Bucci, et al. Prog Neurobiol. 2012 Dec;99(3):191-225. PMC3514635, F4
Possible Homo sapiens genes, matched automatically to the figure's text: NDRG1, EGR2, PMP22, SH3TC2, MTMR2, DNM2, FGD4, FIG4, GDAP1, MFN2, MPZ

Caption: Intracellular trafficking proteins involved in CMT neuropathy. DNM2 regulates vesicle budding. KIF1B controls vesicle motility on microtubules. LITAF/SIMPLE and LRSAM are present in the endocytic pathway and probably regulate protein degradation. Myotubularin-related proteins (MTMR2 and MTMR13) and FIG4 regulate PI metabolism at the level of early endosomes and late endosomes, respectively. Rab7 is present on late endosomes and regulates transport to lysosomes. SH3TC2 regulates endosomal recycling together with Rab11, while NDRG1 regulates membrane traffic at the level of early endosomes together with Rab4 and PRA1. HSPs regulate proteasomal degradation and associate with neurofilaments and actin filaments. FGD4 associates with and regulates actin filaments. MFN2 and GDAP regulate mitochondrial dynamics and mitochondrial axonal transport.
